Summary of proposed pathogenic mechanisms in TRAPS
Revisiting TNF Receptor-Associated Periodic Syndrome (TRAPS): Current Perspectives. Cornelia Cudrici, et al. Int J Mol Sci. 2020 May;21(9):3263. PMC7246474, F2

Summary of proposed pathogenic mechanisms in TRAPS. Binding of TNFα to TNFR1 leads to the assembly of the signaling pathway that ultimately upregulates the gene expression of many pro-inflammatory cytokines. There are multiple mechanisms that contribute to the pathogenesis of TRAPS. Heterozygous variants affect the structure of the extracellular domain and impact its ability to bind to the TNF ligand. Mutant receptors fail to shed from the cell surface to generate soluble TNFR1 proteins, which function to attenuate signaling through the TNFR1 receptor. Mutated misfolded proteins accumulate in the cells and cause endoplasmic stress (ER), upregulation in the unfolded protein response (UPR), and increased production of mitochondrial reactive oxygen species (ROS). The UPR initiates ER membrane stress sensors, including inositol-requiring protein (IRE1)α, to restore protein folding and homeostasis in the ER. In the ER stress, activation of IRE1α leads to splicing of transcription factor X-box binding protein 1 (XBP1) into its active form sXBP1, which acts as a transcription factor that can upregulate expression of many target genes. Autophagy is responsible for clearance of intracellular TNFR1. However, in patients with TRAPS, autophagy is defective and mutated proteins are not efficiently cleared from cells. MicroRNA can regulate gene expression at the transcriptional and post-transcriptional levels by binding to the complementary mRNA sequence. MicroRNAs can be detected in serum and various miRNAs can serve as biomarkers of the disease activity.

Text mining of the figure suggests these Homo sapiens genes: TNF, TRADD, RIPK1, TRAF2, TRAF5
